# Azulene sulfonate sodium and L-glutamine
KEGG drug D04363
Also called: Marzulene-S (TN)

Properties
* Component: Azulene sulfonate sodium, L-Glutamine

Efficacy
* Anti-ulcerative

Class
* Gastrointestinal agent
* DG01975  Agents for peptic ulcer
* DG02008  Gastric mucosal protectant

Classification
* Therapeutic category of drugs in Japan > 2  Agents affecting individual organs > 23  Digestive organ agents > 232  Peptic ulcer agents > 2329  Others
* Drug groups > Gastrointestinal agent > DG01975  Agents for peptic ulcer > DG02008  Gastric mucosal protectant

Comment
* Therapeutic category: 2329
* Product: D04363<JP>

Cross-references
* PubChem: 17398074
